A compound

[Properties]
Formula: C47H63O7R

[Reactions]
Hydroxychlorobactene glucoside <=> this compound (R07545)

[Pathways]
Carotenoid biosynthesis (map00906)
Biosynthesis of secondary metabolites (map01110)

[Classification]
Lipids > PR  Prenol lipids > PR01 Isoprenoids > PR0107 C40 isoprenoids (tetraterpenes)

This compound is Hydroxychlorobactene glucoside ester.
KEGG compound C15917

[Cross-references]
PubChem: 47205235
